TAF15: innate immunity interactions
Curated in InnateDB. Organism: Homo sapiens.

- EED interacts with TAF15 (physical association). anti bait coimmunoprecipitation, epithelial cell, prostate gland, PMID 24457600; affinity chromatography technology, PMID 24457600
- EZH2 interacts with TAF15 (physical association). anti bait coimmunoprecipitation, epithelial cell, prostate gland, PMID 24457600; affinity chromatography technology, PMID 24457600
- SUZ12 interacts with TAF15 (physical association). anti bait coimmunoprecipitation, epithelial cell, prostate gland, PMID 24457600; affinity chromatography technology, PMID 24457600
- TAF15 interacts with BMI1 (physical association). coimmunoprecipitation, epithelial cell, prostate gland, PMID 24457600; affinity chromatography technology, PMID 24457600
- TAF15 interacts with RNF2 (physical association). anti bait coimmunoprecipitation, epithelial cell, prostate gland, PMID 24457600; affinity chromatography technology, PMID 24457600